toluene degradation to 4-methylphenol

2 reactions in ModelSEED biochemistry, ordered through shared intermediates.

1. toluene-3-monooxygenase (rxn27336): NADH + O2 + H+ + Toluol => H2O + NAD + p-Cresol. EC 1.14.13.-
2. TOLUENE-4-MONOOXYGENASE-RXN.c (rxn27337): O2 + Toluol + Donor-H2 <=> H2O + p-Cresol + Acceptor. EC 1.14.13.-

Classes: Toluene Degradation; Aromatic Compound Degradation; Degradation/Utilization/Assimilation

Contained in: toluene degradation to 2-hydroxypentadienoate (via 4-methylcatechol); toluene degradation II (aerobic) (via 4-methylcatechol); toluene degradation III (aerobic) (via p-cresol); superpathway of aerobic toluene degradation